Organism: Homo sapiens

Complexes listed under this subunit:
KIF4A, [this subunit], DNMT3B [KEGG-MEDICUS]
[this subunit] x2 [PDB; PDB:4r1f, PDB:5gwk, PDB:9bqb, PDB:8w50, PDB:1zxm, PDB:9bq6, PDB:6zy8, PDB:9bq9]

Subunit: TOP2A